Organism: Saccharomyces cerevisiae S288C
Source: YeastPathways SGD 22.5

Reaction steps:
1. 5-phospho-α-D-ribose 1-diphosphate + L-glutamine + H2O <=> 5-phospho-β-D-ribosylamine + diphosphate + L-glutamate (EC 2.4.2.14)
   enzyme: phosphoribosylpyrophosphate amidotransferase, encoded by ADE4 (YMR300C); cofactors: Mg2+; inhibited by ADP (competitive), Fe2+, ITP, ATP, Co2+, Zn2+, Ca2+, GTP, AMP (allosteric); Km 5-phospho-α-D-ribose 1-diphosphate 110 µM, L-glutamine 1250 µM; evidence: experimental, PMID 6376509, 4322810
2. ATP + 5-phospho-β-D-ribosylamine + glycine => H+ + ADP + phosphate + N1-(5-phospho-β-D-ribosyl)glycinamide (EC 6.3.4.13)
   enzyme: phosphoribosylglycinamidine synthetase, encoded by ADE5,7 (YGL234W); cofactors: Mg2+, K+; inhibited by AMP (competitive); evidence: experimental, PMID 8600995
3. an N10-formyltetrahydrofolate + N1-(5-phospho-β-D-ribosyl)glycinamide <=> a tetrahydrofolate + N2-formyl-N1-(5-phospho-β-D-ribosyl)glycinamide + H+ (EC 2.1.2.2)
   enzyme: phosphoribosylglycinamide formyltransferase, encoded by ADE8 (YDR408C); evidence: experimental, PMID 4581491
4. ATP + N2-formyl-N1-(5-phospho-β-D-ribosyl)glycinamide + L-glutamine + H2O => H+ + L-glutamate + ADP + phosphate + 2-(formamido)-N1-(5-phospho-β-D-ribosyl)acetamidine (EC 6.3.5.3)
   enzyme: phosphoribosylformylglycinamidine synthetase, encoded by ADE6 (YGR061C); evidence: experimental, PMID 1743513
5. ATP + 2-(formamido)-N1-(5-phospho-β-D-ribosyl)acetamidine => H+ + ADP + phosphate + 5-amino-1-(5-phospho-β-D-ribosyl)imidazole (EC 6.3.3.1)
   enzyme: phosphoribosylformylglycinamidine cyclo-ligase, encoded by ADE5,7 (YGL234W); cofactors: Mg2+, K+; inhibited by AMP (competitive); evidence: experimental, PMID 8600995

Genes (4): ADE4, ADE57, ADE8, ADE6

Pathway name: 5-aminoimidazole ribonucleotide biosynthesis II

Identifier: PWY-6122-1
Pathway class: 5-Aminoimidazole Ribonucleotide Biosynthesis
Part of: superpathway of purine nucleotides de novo biosynthesis II
Linked pathways: 5-amino-1-(5-phospho-β-D-ribosyl)imidazole -> superpathway of purine nucleotides de novo biosynthesis II
